ganirelix
Homo sapiens, Comparative Toxicogenomics Database, MeSH C061018

Ganirelix results in decreased expression of protein:
- LHB (PMID 21273126)

Ganirelix results in decreased secretion of protein:
- LHB (PMID 17579202)
